# mmu-miR-466p-5p

Organism: Mus musculus
Source: miRTarBase
Content: experimentally tested microRNA to target interactions; genes are those of the organism named

Weak evidence from HITS-CLIP, PMID 19536157 (4):
- Slc39a14 (solute carrier family 39 (zinc transporter), member 14)
- Slc22a8 (solute carrier family 22 (organic anion transporter), member 8)
- Tacr1 (tachykinin receptor 1)
- D630045J12Rik (RIKEN cDNA D630045J12 gene)

Weak evidence from HITS-CLIP, PMID 21258322 (16):
- Arhgef9 (CDC42 guanine nucleotide exchange factor 9)
- Epas1 (endothelial PAS domain protein 1)
- Fam107a (family with sequence similarity 107, member A)
- Fsd1l (fibronectin type III and SPRY domain containing 1-like)
- Insig2 (insulin induced gene 2)
- Mylk4 (myosin light chain kinase family, member 4)
- Nbeal1 (neurobeachin like 1)
- Pstpip2 (proline-serine-threonine phosphatase-interacting protein 2)
- Rab3c (RAB3C, member RAS oncogene family)
- Rab9b (RAB9B, member RAS oncogene family)
- Sema6a (sema domain, transmembrane domain (TM), and cytoplasmic domain, (semaphorin) 6A)
- Sike1 (suppressor of IKBKE 1)
- Slc5a8 (solute carrier family 5 (iodide transporter), member 8)
- St18 (suppression of tumorigenicity 18)
- Vps33b (vacuolar protein sorting 33B)
- Zfp92 (zinc finger protein 92)

Weak evidence from HITS-CLIP, PMID 23142080 (8):
- Calcr (calcitonin receptor)
- Fblim1 (filamin binding LIM protein 1)
- Gm14326 (predicted gene 14326)
- Gnb4 (guanine nucleotide binding protein (G protein), beta 4)
- Tmem245 (transmembrane protein 245)
- Vdr (vitamin D (1,25-dihydroxyvitamin D3) receptor)
- Zfhx3 (zinc finger homeobox 3)
- Zfp931 (zinc finger protein 931)

Weak evidence from HITS-CLIP, PMID 23597149 (43):
Abcc9, Adra1b, Ap1ar, Asb7, Bcl2, Casp8, Cer1, Cnih3, Cox15, Dnaaf5, Egfl6, Enpp4, Fbrs, Flrt1, Gatc, Has2, Igf2, Iglon5, Il18r1, Lifr, Lin7a, Ly96, Mocs1, Mup18, Nsd3,
Nsun3, Oxtr, Rassf2, Rfx3, Rorb, Rpusd2, Runx1, Scd3, Sh2d2a, Ski, Slc6a6, Supt7l, Tacr2, Tmco1, Vps37a, Wdr46, Xrcc3, Znrf3

Weak evidence from HITS-CLIP, PMID 25083871 (71):
- Htr1f (5-hydroxytryptamine (serotonin) receptor 1F)
- Ell2 (elongation factor for RNA polymerase II 2)
- Tbc1d24 (TBC1 domain family, member 24)
- Rgs8 (regulator of G-protein signaling 8)
- D630003M21Rik (RIKEN cDNA D630003M21 gene)
- Tmem170b (transmembrane protein 170B)
- Gstt3 (glutathione S-transferase, theta 3)
- Nqo2 (N-ribosyldihydronicotinamide quinone reductase 2)
- Gtf2h2 (general transcription factor II H, polypeptide 2)
- Nxpe3 (neurexophilin and PC-esterase domain family, member 3)
- Rabgap1 (RAB GTPase activating protein 1)
- B4galt6 (UDP-Gal:betaGlcNAc beta 1,4-galactosyltransferase, polypeptide 6)
- Pgm3 (phosphoglucomutase 3)
- Smarca2 (SWI/SNF related BAF chromatin remodeling complex subunit ATPase 2)
- Nat8f4 (N-acetyltransferase 8 (GCN5-related) family member 4)
- Ptprr (protein tyrosine phosphatase receptor type R)
- Gfod1 (glucose-fructose oxidoreductase domain containing 1)
- Entpd1 (ectonucleoside triphosphate diphosphohydrolase 1)
- Zfp157 (zinc finger protein 157)
- Gabpb2 (GA repeat binding protein, beta 2)
- Klf8 (Kruppel-like transcription factor 8)
- Drp2 (dystrophin related protein 2)
- Nat8f2 (N-acetyltransferase 8 (GCN5-related) family member 2)
- Tsc22d3 (TSC22 domain family, member 3)
- Gcnt4 (glucosaminyl (N-acetyl) transferase 4, core 2 (beta-1,6-N-acetylglucosaminyltransferase))
- Aplnr (apelin receptor)
- Clca3a2 (chloride channel accessory 3A2)
- Ints8 (integrator complex subunit 8)
- Ado (2-aminoethanethiol dioxygenase)
- Eif2s1 (eukaryotic translation initiation factor 2, subunit 1 alpha)
- Zfp518b (zinc finger protein 518B)
- Tmem26 (transmembrane protein 26)
- Hecw1 (HECT, C2 and WW domain containing E3 ubiquitin protein ligase 1)
- Wars2 (tryptophanyl tRNA synthetase 2 (mitochondrial))
- Appl1 (adaptor protein, phosphotyrosine interaction, PH domain and leucine zipper containing 1)
- Steap2 (six transmembrane epithelial antigen of prostate 2)
- Gfpt1 (glutamine fructose-6-phosphate transaminase 1)
- Mavs (mitochondrial antiviral signaling protein)
- Slc17a5 (solute carrier family 17 (anion/sugar transporter), member 5)
- Chrna1 (cholinergic receptor nicotinic alpha 1 subunit)
- Akap10 (A kinase anchor protein 10)
- Plag1 (pleiomorphic adenoma gene 1)
- Cd200r1 (CD200 receptor 1)
- Rassf5 (Ras association (RalGDS/AF-6) domain family member 5)
- Cdk7 (cyclin dependent kinase 7)
- Prkcd (protein kinase C, delta)
- Zeb2 (zinc finger E-box binding homeobox 2)
- Lrrc40 (leucine rich repeat containing 40)
- Zfp26 (zinc finger protein 26)
- Rasa2 (RAS p21 protein activator 2)
- Calcoco1 (calcium binding and coiled coil domain 1)
- Txlnb (taxilin beta)
- Hif1an (hypoxia-inducible factor 1, alpha subunit inhibitor)
- Onecut2 (one cut domain, family member 2)
- Ubn2 (ubinuclein 2)
- Trim12c (tripartite motif-containing 12C)
- Scn2a (sodium channel, voltage-gated, type II, alpha)
- Apba1 (amyloid beta precursor protein binding family A member 1)
- Slc60a2c (solute carrier family 60 member 2C)
- Tbx22 (T-box 22)
- Gramd1c (GRAM domain containing 1C)
- Mrgpre (MAS-related GPR, member E)
- Bltp3b (bridge-like lipid transfer protein family member 3B)
- Neu1 (neuraminidase 1)
- Six4 (sine oculis-related homeobox 4)
- Ccdc85a (coiled-coil domain containing 85A)
- Rasal2 (RAS protein activator like 2)
- Ccpg1 (cell cycle progression 1)
- Cd28 (CD28 antigen)
- Asah2 (N-acylsphingosine amidohydrolase 2)
- Htt (huntingtin)
